MIBiG BGC0000748: capsular polysaccharide

Organism: Streptococcus agalactiae (NCBI taxon 1311)
Biosynthetic class: saccharide
Locus: AF363059.1
Annotation: completeness unknown, quality questionable.

Compounds
- capsular polysaccharide: C49H82N2O39, 1322.4495 Da; SMILES CC(=O)N[C@@H]1[C@H](C[C@@](O[C@H]1[C@@H]([C@@H](CO)O)O)(C(=O)O)O[C@H]2[C@H]([C@H](O[C@H]([C@@H]2O)O[C@@H]3[C@H](O[C@@H]([C@@H]([C@H]3O)NC(=O)C)OC[C@@H]4[C@H]([C@@H]([C@H]([C@H](O4)O[C@H]5[C@H](O[C@H]([C@@H]([C@H]5O[C@H]6[C@@H]([C@H]([C@@H]([C@H](O6)CO)O)O)O)O)O[C@@H]7[C@H](O[C@H]([C@@H]([C@H]7O)O)O)CO)CO)O)O)O)CO)CO)O)O; database ids pubchem:3083207

Genes, in cluster order
- cpsD (AAL56388.1): CpsD
- cpsE (AAL56389.1): CpsE. predicted role: biosynthetic, additional; domains Bac_transf
- cpsF (AAL56390.1): CpsF
- cpsG (AAL56391.1): CpsG. predicted role: biosynthetic, additional; domains Glyco_tran_28_C
- cpsH (AAL56392.1): CpsH. predicted role: biosynthetic, additional; domains Wzy_C
- cpsI (AAL56393.1): CpsI. predicted role: biosynthetic, additional; domains Glycos_transf_2
- cpsJ (AAL56394.1): CpsJ. predicted role: biosynthetic, additional; domains Glycos_transf_2

References: PMID 11773119